Casp8 (MGI:MGI:1261423)
Organism: Mus musculus
Type: Gene Ontology causal activity model

Annotated activities:
- Casp8 has cysteine-type endopeptidase activity [direct assay: PMID 12065591, PMID 15456877, PMID 16183742]
- Casp8 has cysteine-type endopeptidase activity; occurs in fibroblast [genetic interaction: PMID 21368763]
- Casp8 has endopeptidase activity; input Cyld [direct assay: PMID 22037414]
- Casp8 has endopeptidase activity; input Cyld; occurs in fibroblast [mutant phenotype: PMID 22037414]
- Casp8 acts causally upstream of or within heart development (results in development of heart) [mutant phenotype: PMID 12404118]
- Casp8 acts causally upstream of or within extrinsic apoptotic signaling pathway via death domain receptors (occurs in liver; occurs in hepatocyte) [mutant phenotype: PMID 15322156]
- Casp8 acts causally upstream of or within extrinsic apoptotic signaling pathway [direct assay, genetic interaction: PMID 10588860, PMID 12011074, PMID 12065591, PMID 22089168, PMID 22675671]
- Casp8 acts causally upstream of or within extrinsic apoptotic signaling pathway via death domain receptors (occurs in extraembryonic component) [mutant phenotype: PMID 15322156]
- Casp8 acts causally upstream of or within regulation of thymocyte apoptotic process [genetic interaction: PMID 15456877]
- Casp8 acts causally upstream of or within positive regulation of extrinsic apoptotic signaling pathway [genetic interaction: PMID 16183742]
- Casp8 acts causally upstream of or within hepatocyte apoptotic process (occurs in hepatocyte; occurs in liver) [mutant phenotype: PMID 15322156]
- Casp8 acts causally upstream of or within negative regulation of necroptotic process [genetic interaction: PMID 21368763, PMID 21402742, PMID 22037414, PMID 22089168]
- Casp8 acts causally upstream of or within regulation of apoptotic signaling pathway [genetic interaction: PMID 15456877]
- Casp8 acts causally upstream of or within positive regulation of apoptotic process [direct assay, mutant phenotype: PMID 9654089]
- Casp8 acts causally upstream of or within macrophage differentiation (occurs in bone marrow; results in acquisition of features of macrophage) [mutant phenotype: PMID 15322156]
- Casp8 acts causally upstream of or within neural tube formation (results in formation of anatomical entity neural tube ventricular layer) [mutant phenotype: PMID 12404118]
- Casp8 acts causally upstream of or within apoptotic process [direct assay, sequence orthology: GO_REF:0000008, PMID 16183742]
- Casp8 acts causally upstream of or within angiogenesis [mutant phenotype: PMID 12404118]
- Casp8 acts causally upstream of or within apoptotic signaling pathway [direct assay: PMID 16183742]
- Casp8 has peptidase activity; occurs in fibroblast [mutant phenotype: PMID 12404118]
- Casp8 has peptidase activity; occurs in hepatocyte; occurs in liver [direct assay: PMID 11369777]
- Casp8 has protein binding; input Cebpb [physical interaction: PMID 11684016]
- Casp8 has protein binding; input Cflar [physical interaction: PMID 21368763]
- Casp8 has protein binding; input Peli3 [physical interaction: PMID 24113711]
Other statements:
- Casp8 (located in cytoplasm) [direct assay: PMID 12065591]
- Casp8 (located in mitochondrion) [high throughput direct assay: PMID 18614015]
- Casp8 (located in nucleus) [direct assay: PMID 12065591]
- Casp8 (part of Noc1p-Noc2p complex) [mutant phenotype: PMID 14657025]